MNXR166949: reaction in the MetaNetX namespace

Reaction: hexadecanoyl-CoA (MNXM1106160) + H(+) (MNXM1) + glycine (MNXM29) = CO2 (MNXM13) + CoA (MNXM727276) + 1-deoxymethyl-3-dehydrosphinganine (MNXM97095)
Mass and charge balanced.

The same reaction in each source database:
- Rhea 34107: hexadecanoyl-CoA + glycine + H(+) = 1-deoxymethyl-3-dehydrosphinganine + CO2 + CoA
